FZD1
Organism: Homo sapiens
Protein name: Frizzled-1

Ligands in cell-cell communication lists:
- WNT5A (Protein Wnt-5a): listed by Baccin 2019 (via LIANA), CellCall (via LIANA), CellChatDB (via LIANA), CellChatDB v2, CellPhoneDB (via LIANA), CellTalkDB, Cellinker (via LIANA), ConnectomeDB2025, EMBRACE (via LIANA), Kirouac 2010 (via LIANA), LIANA consensus, LRdb, NicheNet v1, NicheNet v2, OmniPath ligrecextra, Pavlicev 2017, Qiao 2014, Ramilowski 2015, connectomeDB2020, iTALK; ncWNT signalling; secreted signaling; KEGG: hsa04310; secreted ligand; inferred from the human pair; literature supported; predicted; stimulation; PMID 10557084, 25605717
- WNT2 (Protein Wnt-2): listed by Baccin 2019 (via LIANA), CellCall (via LIANA), CellPhoneDB (via LIANA), CellTalkDB, ConnectomeDB2025, Kirouac 2010 (via LIANA), LRdb, NicheNet v1, NicheNet v2, OmniPath ligrecextra, Pavlicev 2017, Qiao 2014, Ramilowski 2015, connectomeDB2020, iTALK; secreted ligand; literature supported; predicted; stimulation; PMID 10557084
- WNT3 (Proto-oncogene Wnt-3): listed by Baccin 2019 (via LIANA), CellCall (via LIANA), CellPhoneDB (via LIANA), CellTalkDB, ConnectomeDB2025, EMBRACE (via LIANA), Kirouac 2010 (via LIANA), LRdb, NicheNet v1, NicheNet v2, OmniPath ligrecextra, Qiao 2014, Ramilowski 2015, connectomeDB2020, iTALK; secreted ligand; literature supported; predicted; stimulation; PMID 10557084, 28733458
- WNT7B (Protein Wnt-7b): listed by Baccin 2019 (via LIANA), CellCall (via LIANA), CellPhoneDB (via LIANA), CellTalkDB, ConnectomeDB2025, EMBRACE (via LIANA), LRdb, NicheNet v1, NicheNet v2, OmniPath ligrecextra, Pavlicev 2017, Qiao 2014, Ramilowski 2015, connectomeDB2020, iTALK; secreted ligand; literature supported; stimulation; PMID 15923619, 28733458
- WNT1 (Proto-oncogene Wnt-1): listed by CellCall (via LIANA), CellPhoneDB (via LIANA), CellTalkDB, ConnectomeDB2025, EMBRACE (via LIANA), Kirouac 2010 (via LIANA), LRdb, NicheNet v1, NicheNet v2, OmniPath ligrecextra, Pavlicev 2017, Ramilowski 2015, connectomeDB2020, iTALK; secreted ligand; inferred from the human pair; putative; predicted; stimulation; PMID 24032637, 21752258, 16936075, 22944199, 10557084, 15578921
- WNT3A (Protein Wnt-3a): listed by Baccin 2019 (via LIANA), CellCall (via LIANA), CellPhoneDB (via LIANA), CellTalkDB, ConnectomeDB2025, EMBRACE (via LIANA), LRdb, NicheNet v1, NicheNet v2, OmniPath ligrecextra, Pavlicev 2017, Ramilowski 2015, connectomeDB2020, iTALK; secreted ligand; literature supported; predicted; stimulation; PMID 10557084, 25605717, 28733458, 10601008, 11029007, 21078818
- MYOC (Myocilin): listed by Baccin 2019 (via LIANA), Cellinker (via LIANA), ConnectomeDB2025, EMBRACE (via LIANA), LIANA consensus, LRdb, NicheNet v2, OmniPath ligrecextra, Ramilowski 2015, connectomeDB2020, iTALK; secreted ligand; literature supported; PMID 19188438
- WNT4 (Protein Wnt-4): listed by CellCall (via LIANA), CellPhoneDB (via LIANA), CellTalkDB, ConnectomeDB2025, Kirouac 2010 (via LIANA), NicheNet v2, OmniPath ligrecextra; inferred from the human pair; stimulation; PMID 32103204, 31216173
- WNT5B (Protein Wnt-5b): listed by CellCall (via LIANA), CellChatDB (via LIANA), CellChatDB v2, ConnectomeDB2025, Kirouac 2010 (via LIANA), NicheNet v2, OmniPath ligrecextra; ncWNT signalling; secreted signaling; KEGG: hsa04310; inferred from the human pair; stimulation; PMID 25605717
- WNT10A (Protein Wnt-10a): listed by CellCall (via LIANA), ConnectomeDB2025, Kirouac 2010 (via LIANA), NicheNet v2, OmniPath ligrecextra, connectomeDB2020; secreted ligand; stimulation; PMID 28733458
- WNT11 (Protein Wnt-11): listed by CellCall (via LIANA), CellChatDB (via LIANA), CellChatDB v2, Kirouac 2010 (via LIANA), NicheNet v1, OmniPath ligrecextra; ncWNT signalling; secreted signaling; KEGG: hsa04310; predicted; stimulation
- WNT7A (Protein Wnt-7a): listed by CellCall (via LIANA), ConnectomeDB2025, Kirouac 2010 (via LIANA), NicheNet v1, OmniPath ligrecextra, connectomeDB2020; secreted ligand; predicted; stimulation; PMID 28733458
- WNT8A (Protein Wnt-8a): listed by Kirouac 2010 (via LIANA), NicheNet v1, NicheNet v2, OmniPath ligrecextra; predicted; stimulation
- WNT8B (Protein Wnt-8b): listed by Kirouac 2010 (via LIANA), NicheNet v1, NicheNet v2, OmniPath ligrecextra; predicted; stimulation
- WNT9A (Protein Wnt-9a): listed by ConnectomeDB2025, Kirouac 2010 (via LIANA), NicheNet v2, OmniPath ligrecextra; stimulation; PMID 28733458
- WNT16 (Protein Wnt-16): listed by Kirouac 2010 (via LIANA), NicheNet v2, OmniPath ligrecextra; stimulation
- WNT6 (Protein Wnt-6): listed by Kirouac 2010 (via LIANA), NicheNet v2, OmniPath ligrecextra; stimulation; PMID 12857724, 8717036
- WNT9B (Protein Wnt-9b): listed by Kirouac 2010 (via LIANA), NicheNet v2, OmniPath ligrecextra; stimulation
- WNT10B (Protein Wnt-10b): listed by NicheNet v1, NicheNet v2; predicted
- CELSR1 (Cadherin EGF LAG seven-pass G-type receptor 1): listed by NicheNet v1; predicted
- D-Mannose: listed by MetaLinksDB; metabolite binding; score 608
- FAT4 (Protocadherin Fat 4): listed by NicheNet v1; predicted
- L-Fucose: listed by MetaLinksDB; metabolite binding; score 608
- Palmitoleic acid: listed by MetaLinksDB; metabolite binding; score 608
- ROR1 (Inactive tyrosine-protein kinase transmembrane receptor ROR1): listed by OmniPath ligrecextra; stimulation
- ROR2 (Tyrosine-protein kinase transmembrane receptor ROR2): listed by OmniPath ligrecextra; stimulation
- RYK (Inactive tyrosine-protein kinase RYK): listed by OmniPath ligrecextra; stimulation
- Sodium: listed by MetaLinksDB; metabolite binding; score 557
- Sulfate: listed by MetaLinksDB; metabolite binding; score 499
- WNT2B (Protein Wnt-2b): listed by NicheNet v2